2-Naphthylamine
Cavia porcellus, Comparative Toxicogenomics Database, MeSH D015081

Interactions in context:
- ENPEP protein results in increased metabolism of 2-Naphthylamine analog (PMID 11732752)
- LNPEP protein results in increased metabolism of 2-Naphthylamine analog (PMID 11732752)
- RNPEP protein results in increased metabolism of 2-Naphthylamine analog (PMID 11732752)
